Participants:
- chrodrimanin C: CHEBI:156412; formula C25H32O5, charge 0; SMILES C[C@@H]1Cc2c3c(cc(O)c2C(=O)O1)O[C@@]1(C)CC[C@H]2C(C)(C)C(=O)CC[C@]2(C)[C@@H]1C3
- 2-oxoglutarate [2-oxoglutarate(2−)]: CHEBI:16810; formula C5H4O5, charge -2; SMILES O=C([O-])CCC(=O)C(=O)[O-]
- O2 [dioxygen]: CHEBI:15379; formula O2, charge 0; SMILES O=O
- verruculide A: CHEBI:156413; formula C25H30O5, charge 0; SMILES C[C@@H]1Cc2c3c(cc(O)c2C(=O)O1)O[C@@]1(C)CC[C@H]2C(C)(C)C(=O)C=C[C@]2(C)[C@@H]1C3
- succinate [succinate(2−)]: CHEBI:30031; formula C4H4O4, charge -2; SMILES O=C([O-])CCC(=O)[O-]
- CO2 [carbon dioxide]: CHEBI:16526; formula CO2, charge 0; SMILES O=C=O
- H2O [water]: CHEBI:15377; formula H2O, charge 0; SMILES O
Reaction SMILES (left to right): [H][C@@]12CC3=C4C[C@@H](C)OC(=O)C4=C(O)C=C3O[C@@]1(C)CC[C@@]1([H])C(C)(C)C(=O)CC[C@]21C.O=C([O-])CCC(=O)C(=O)[O-].O=O>>[H][C@@]12CC3=C4C[C@@H](C)OC(=O)C4=C(O)C=C3O[C@@]1(C)CC[C@@]1([H])C(C)(C)C(=O)C=C[C@]21C.O=C([O-])CCC(=O)[O-].O=C=O.[H]O[H]
Status: approved, chemically balanced.

Enzymes curated in Swiss-Prot (1 proteins, 1 organisms):
- Talaromyces verruculosus (Penicillium verruculosum): cdmA, Dioxygenase cdmA (A0A3G9H185; physiological direction left-to-right; experimental; PMID:30417647)

Literature: PMID:30417647

These participants make up RHEA:65300: chrodrimanin C + 2-oxoglutarate + O2 = verruculide A + succinate + CO2 + H2O
